MNXR180623: R_Bc24

Reaction: L-Tyrosine_biomass = L-tyrosine
Not balanced or not checked.

The same reaction in each source database:
- ModelSEED rxn34291 (R_Bc24): L-Tyrosine = L-Tyrosine_biomass
